RHEA:85963: an N-acetyl-beta-D-glucosaminyl-(1->4)-beta-D-muramate derivative = an N-acetyl-beta-D-glucosaminyl-(1->4)-beta-D-muramate-delta-lactam derivative + H2O

Left side:
- an N-acetyl-beta-D-glucosaminyl-(1->4)-beta-D-muramate derivative [N-acetyl-β-D-glucosaminyl-(1→4)-β-D-muramate zwitterion derivative]: CHEBI:235333; formula C17H28N2O11R2, charge 0; SMILES *O[C@H]1[C@H](O)[C@@H](NC(C)=O)[C@H](O[C@H]2[C@H](O[C@H](C)C(=O)[O-])[C@@H]([NH3+])[C@H](*)O[C@@H]2CO)O[C@@H]1CO
Right side:
- an N-acetyl-beta-D-glucosaminyl-(1->4)-beta-D-muramate-delta-lactam derivative [N-acetyl-β-D-glucosaminyl-(1→4)-β-D-muramate-δ-lactam derivative]: CHEBI:235334; formula C17H26N2O10R2, charge 0; SMILES *O[C@H]1[C@H](O)[C@@H](NC(C)=O)[C@H](O[C@H]2[C@@H]3O[C@H](C)C(=O)N[C@H]3[C@H](*)O[C@@H]2CO)O[C@@H]1CO
- H2O [water]: CHEBI:15377; formula H2O, charge 0; SMILES O
Reaction SMILES (left to right): *O[C@H]1[C@H](O)[C@@H](NC(C)=O)[C@H](O[C@H]2[C@H](O[C@H](C)C(=O)[O-])[C@@H]([NH3+])[C@H](*)O[C@@H]2CO)O[C@@H]1CO>>*O[C@H]1[C@H](O)[C@@H](NC(C)=O)[C@H](O[C@H]2[C@@H]3O[C@H](C)C(=O)N[C@H]3[C@H](*)O[C@@H]2CO)O[C@@H]1CO.[H]O[H]
Status: approved, chemically balanced.

Enzymes curated in Swiss-Prot (1 proteins, 1 organisms):
- Bacillus subtilis (strain 168): pdaA, Peptidoglycan-N-acetylmuramic acid deacetylase PdaA (O34928; physiological direction left-to-right; experimental; PMID:37021938)

Literature: PMID:37021938
